Dihydropterin-CH2OH-Pyrophosphate (cpd29984) in ModelSEED biochemistry

Formed in:
- ATP + 6-hydroxymethyl dihydropterin <=> AMP + Dihydropterin-CH2OH-Pyrophosphate (rxn33972, EC 2.7.6.3)
Consumed in:
- ABEE + Dihydropterin-CH2OH-Pyrophosphate <=> PPi + Dihydropteroate (rxn33974, EC 2.5.1.15)